Regulon: EutR regulon
Species: Burkholderia vietnamiensis G4
Database: RegPrecise 3
Biological process: Ectoine utilization
Regulator family: GntR/MocR
Regulator locus tag: Bcep1808_5465
Regulog: EutR - Burkholderia
Regulator type: Transcription factor
Size: 8 genes in 2 operons
Method: comparative genomics reconstruction; positions are relative to the first gene's start codon

Regulated operons:
Operon eutB-eutC-eutD-eutE-doeX-doeC-doeD
  Site: AATGTATCAGGACATT at -75 (score 5.1)
  eutB (Bcep1808_5464): ectoine utilization protein, threonine dehydratase (EC 4.3.1.19)
  eutC (Bcep1808_5463): ectoine utilization protein EutC
  eutD (Bcep1808_5462): ectoine utilization protein EutD, dipeptidase
  eutE (Bcep1808_5461): ectoine utilization protein EutE, deacylase
  doeX (Bcep1808_5460): Transcriptional regulator, AsnC family
  doeC (Bcep1808_5459): NAD-dependent aldehyde dehydrogenase
  doeD (Bcep1808_5458): Gamma-aminobutyrate:alpha-ketoglutarate aminotransferase (EC 2.6.1.19)
Operon eutR
  Site: ATTGCACTAGGACAAT at -71 (score 5.6)
  eutR (Bcep1808_5465): Transcriptional regulator of ectoine utilization, GntR family
